One subsystem of OptFlux repository model iAK692, a genome-scale metabolic model of an organism that the file does not name: 2 reactions.

- maltose [cytosol] <-> maltose [extra_organism]. MALTtex, no gene assigned. Closed in the default model.
Boundary reactions, extra_organism, closed by default: maltose.

Subsystem: Maltose exchange